archaetidylserine synthase
Rhea reaction RHEA:37367

Enzyme classification: EC 2.7.8.38, archaetidylserine synthase
Equation: CDP-2,3-bis-O-(phytanyl)-sn-glycerol + L-serine = 2,3-bis-O-phytanyl-sn-glycero-3-phospho-L-serine + CMP + H(+)
Left side:
- CDP-2,3-bis-O-(phytanyl)-sn-glycerol [CDP-2,3-bis-O-(phytanyl)-sn-glycerol(2−)]: CHEBI:74004; formula C52H99N3O13P2, charge -2; SMILES CC(C)CCC[C@@H](C)CCC[C@@H](C)CCC[C@@H](C)CCOC[C@@H](COP(=O)([O-])OP(=O)([O-])OC[C@H]1O[C@@H](n2ccc(N)nc2=O)[C@H](O)[C@@H]1O)OCC[C@H](C)CCC[C@H](C)CCC[C@H](C)CCCC(C)C
- L-serine [L-serine zwitterion]: CHEBI:33384; formula C3H7NO3, charge 0; SMILES [NH3+][C@@H](CO)C(=O)[O-]
Right side:
- 2,3-bis-O-phytanyl-sn-glycero-3-phospho-L-serine [2,3-bis-O-phytanyl-sn-glycero-3-phospho-L-serine(1−)]: CHEBI:74853; formula C46H93NO8P, charge -1; SMILES CC(C)CCC[C@@H](C)CCC[C@@H](C)CCC[C@@H](C)CCOC[C@@H](COP(=O)([O-])OC[C@H]([NH3+])C(=O)[O-])OCC[C@H](C)CCC[C@H](C)CCC[C@H](C)CCCC(C)C
- CMP [cytidine 5'-monophosphate(2−)]: CHEBI:60377; formula C9H12N3O8P, charge -2; SMILES Nc1ccn([C@@H]2O[C@H](COP(=O)([O-])[O-])[C@@H](O)[C@H]2O)c(=O)n1
- H(+) [hydron]: CHEBI:15378; formula H, charge 1; SMILES [H+]
Reaction SMILES (left to right): CC(C)CCC[C@@H](C)CCC[C@@H](C)CCC[C@@H](C)CCOC[C@@H](COP(=O)([O-])OP(=O)([O-])OC[C@H]1O[C@@H](N2C=CC(N)=NC2=O)[C@H](O)[C@@H]1O)OCC[C@H](C)CCC[C@H](C)CCC[C@H](C)CCCC(C)C.[NH3+][C@@H](CO)C(=O)[O-]>>CC(C)CCC[C@@H](C)CCC[C@@H](C)CCC[C@@H](C)CCOC[C@@H](COP(=O)([O-])OC[C@H]([NH3+])C(=O)[O-])OCC[C@H](C)CCC[C@H](C)CCC[C@H](C)CCCC(C)C.NC1=NC(=O)N([C@@H]2O[C@H](COP(=O)([O-])[O-])[C@@H](O)[C@H]2O)C=C1.[H+]
Status: approved, chemically balanced.
Cross-references: MetaCyc RXN-14405; KEGG R10441

Enzymes curated in Swiss-Prot (1 proteins, 1 organisms):
- Methanothermobacter thermautotrophicus (strain ATCC 29096 / DSM 1053 / JCM 10044 / NBRC 100330 / Delta H) (Methanobacterium thermoautotrophicum): MTH_1027, Archaetidylserine synthase (O27106; experimental; PMID:12562787)

Literature: PMID:12562787
